Smarca5: innate immunity interactions
Curated in InnateDB. Organism: Mus musculus.

Complex of 9 interactors (physical association). pull down, B cell, B-lymphoma cell line, PMID 21186367
Eed interacts with Smarca5 (physical association). coimmunoprecipitation, stem cell, embryo, PMID 24457600; affinity chromatography technology, PMID 24457600